Phb2: innate immunity interactions
Curated in InnateDB. Organism: Mus musculus.

- Eed physically associates with Phb2 (physical association). coimmunoprecipitation, stem cell, embryo, PMID 24457600